POLE2
Organism: Homo sapiens
Identifier: P56282
Protein name: DNA polymerase epsilon subunit 2

Regulation collected from pathway and interaction resources:
Signalling regulators without a cited paper, each activates POLE2: POLA1, POLA2, PRIM1, PRIM2 [Wang]
Signalling regulators without a cited paper, each acts on POLE2: TRIM24 [PhosphoPoint]
E2F1 (Transcription factor E2F1) induces transcription of POLE2 [ARACNe-GTEx, JASPAR, RegNetwork, TFactS, TRED, DoRothEA confidence A; PMID 11433027]
E2F4 (Transcription factor E2F4) induces transcription of POLE2 [DoRothEA-A, HTRIdb, PAZAR, RegNetwork, TRED, DoRothEA confidence A; PMID 17531812]
NFIC (Nuclear factor 1 C-type) induces transcription of POLE2 [RegNetwork, TRED, TRRUST, DoRothEA confidence A; PMID 11433027]
SP1 (Transcription factor Sp1) induces transcription of POLE2 [GEREDB, TRRUST, DoRothEA confidence D; PMID 11433027]
Small molecules without a cited paper, each acts on POLE2: 119182, 60750, 6253, 657237 [CancerDrugsDB]
Binding partners, no direction known: EEF1A1 [HPRD, SPIKE; PMID 16169070]; ERG28 [HPRD, SPIKE; PMID 16169070]; KAT5 [HPRD, SPIKE; PMID 16169070]; MAPRE1 [HuRI, IntAct; PMID 25416956, 32296183]; POLE3 [HINT, SPIKE; PMID 10801849, 33961781, 17145710]; POLE4 [HINT, HPRD, SPIKE; PMID 10801849, 33961781, 17145710]; TLE1 [HPRD, SPIKE; PMID 16169070]; TRIM27 [HuRI, IntAct; PMID 25416956, 31515488, 32296183]

Intercellular roles and location: intracellular